MSF1 (SGD:S000006251)
GO-CAM causal activity model. Organism: Saccharomyces cerevisiae S288C.

Annotated activities:
- MSF1 has no recorded biological process [GO_REF:0000015]
- MSF1 has phenylalanine-tRNA ligase activity [PMID 16162501, PMID 3029120]
Other statements:
- MSF1 (located in mitochondrion) [PMID 14576278]
- MSF1 (located in mitochondrion) [PMID 16823961]
- MSF1 (located in mitochondrion) [PMID 24769239]
- MSF1 (located in mitochondrion) [PMID 3029120]